Organism: Homo sapiens
Source: CollecTRI
Content: signed transcription factor to target gene interactions collected from curated and text-mined resources

Activated targets (1):
- NOS3 (nitric oxide synthase 3): GOA; PMID 11927518

Repressed targets (1):
- ICAM1 (intercellular adhesion molecule 1): GOA; PMID 11927518

Transcription factor: TERF2 (telomeric repeat binding factor 2)
